Prm2 (MGI:MGI:97766)
GO-CAM causal activity model. Organism: Mus musculus.

Annotated activities:
- Prm2 has DNA binding [author statement supported by traceable reference: PMID 3676400]
- Prm2 acts causally upstream of or within spermatid development (occurs in testis; occurs in spermatid) [mutant phenotype: PMID 11326282]
- Prm2 acts causally upstream of or within chromosome condensation [author statement supported by traceable reference: PMID 3676400]
- Prm2 acts causally upstream of or within nucleus organization (occurs in testis; occurs in spermatid) [mutant phenotype: PMID 11326282]
Other statements:
- Prm2 (located in not cytoplasm) [direct assay: PMID 8185929]
- Prm2 (located in nucleus (part of epididymis; part of sperm)) [direct assay: PMID 14680821]
- Prm2 (located in nucleus (part of testis; part of spermatid)) [direct assay: PMID 14680821]
- Prm2 (located in nucleus) [direct assay: PMID 10369260]